totopotensamide A, totopotensamide B biosynthetic gene cluster from Streptomyces pactum (MIBiG BGC0001807)

Organism: Streptomyces pactum (NCBI taxon 68249)
Biosynthetic class: NRPS, Type I; PKS
Locus: MG012231.1
Annotation: completeness unknown, quality questionable.

Compounds
- totopotensamide A: C52H84ClN7O19, 1145.5511 Da; SMILES CC[C@H](C)[C@H]1C(=O)NCC(=O)N[C@@H]([C@H](C(=O)N[C@@H](C(=O)N1)C2=CC(=C(C(=C2Cl)O)C)O)NC(=O)[C@H](C)NC(=O)[C@@H]([C@@H](C)O)NC(=O)CC(=O)C(C)CC(C)C[C@H](C)[C@H]([C@H](C)[C@@H]([C@@H](C)O)O[C@H]3[C@@H]([C@H]([C@@H]([C@H](O3)CO)OC)O)O)O)C; database ids pubchem:57409240
- totopotensamide B: C45H72ClN7O14, 969.4826 Da; SMILES CC[C@H](C)[C@H]1C(=O)NCC(=O)N[C@@H]([C@H](C(=O)N[C@@H](C(=O)N1)C2=CC(=C(C(=C2Cl)O)C)O)NC(=O)[C@H](C)NC(=O)[C@@H]([C@@H](C)O)NC(=O)CC(=O)C(C)CC(C)C[C@H](C)[C@H]([C@H](C)[C@@H](C(C)O)O)O)C; database ids pubchem:101572704

Genes, in cluster order
- ATL73023.1 (290 aa, - strand): ABC-type transport protein
- ATL73024.1 (281 aa, - strand): transcriptional regulator. predicted role: regulatory
- ATL73025.1 (379 aa, - strand): oxidoreductase. predicted role: other
- ATL73026.1 (299 aa, - strand): virginiamycin B lyase
- ATL73027.1 (191 aa, - strand): secreted extracellular small neutral protease
- ATL73028.1 (95 aa, - strand): hypothetical protein
- ATL73029.1 (345 aa, - strand): luciferase-like monooxygenase. predicted role: biosynthetic, additional
- ATL73030.1 (66 aa, - strand): ferredoxin. predicted role: other
- ATL73031.1 (401 aa, - strand): cytochrome P450 hydroxylase. predicted role: biosynthetic, additional; domains p450
- ATL73032.1 (383 aa, + strand): scyllo-inosamine-4-phosphate amidinotransferase. predicted role: biosynthetic, additional; domains pgm_amidino
- ATL73033.1 (6521 aa, + strand): type I modular polyketide synthase. predicted role: biosynthetic; domain order PKS_KS(Hybrid-KS) - PKS_AT - PKS_PP - PKS_KS(Modular-KS) - PKS_AT - PKS_DH - PKS_KR - ACP - PKS_KS(Modular-KS) - PKS_AT - PKS_KR - ACP - PKS_KS(Modular-KS) - PKS_AT - PKS_DH - PKS_ER - PKS_KR - PKS_PP
- ATL73034.1 (3738 aa, + strand): type I modular polyketide synthase. predicted role: biosynthetic; domain order PKS_Docking_Nterm - PKS_KS(Modular-KS) - PKS_AT - PKS_DH - PKS_ER - PKS_KR - ACP - PKS_KS(Modular-KS) - PKS_AT - PKS_KR - PKS_PP
- ATL73035.1 (355 aa, - strand): O-methyltransferase family protein. predicted role: biosynthetic, additional
- ATL73036.1 (6254 aa, + strand): amino acid adenylation protein. predicted role: biosynthetic; domain order Condensation_LCL - AMP-binding - PCP - Condensation_Dual - AMP-binding - PCP - Condensation_LCL - PCP - Condensation_LCL - AMP-binding - PCP - Condensation_LCL - AMP-binding - PCP - Condensation_LCL - AMP-binding - PCP - Thioesterase
- ATL73037.1 (403 aa, + strand): cytochrome P450 hydroxylase. predicted role: biosynthetic, additional; domains p450
- ATL73038.1 (303 aa, + strand): glycolipid sulfotransferase
- ATL73039.1 (303 aa, + strand): taurine dioxygenase. predicted role: biosynthetic, additional; domain order TauD
- ATL73040.1 (373 aa, + strand): dihydroxyphenylacetic acid synthase. predicted role: biosynthetic; domains Chal_sti_synt_N, Chal_sti_synt_C
- ATL73041.1 (238 aa, + strand): enoyl-CoA hydratase/isomerase. predicted role: biosynthetic, additional; domain order ECH
- ATL73042.1 (459 aa, + strand): enoyl-CoA hydratase/isomerase. predicted role: biosynthetic, additional; domain order ECH
- ATL73043.1 (434 aa, + strand): aminotransferase. predicted role: biosynthetic, additional; domain order Aminotran_1_2
- ATL73044.1 (382 aa, + strand): scyllo-inosamine-4-phosphate amidinotransferase. predicted role: biosynthetic, additional; domains pgm_amidino
- ATL73045.1 (1076 aa, + strand): amino acid adenylation domain protein. predicted role: biosynthetic; domain order AMP-binding - PCP - TauD
- ATL73046.1 (550 aa, + strand): TetR family transcriptional regulator. predicted role: biosynthetic, additional; domain order Condensation_LCL - PCP
- ATL73047.1 (493 aa, + strand): putative argininosuccinate lyase. predicted role: biosynthetic, additional
- ATL73048.1 (305 aa, + strand): hypothetical protein
- ATL73049.1 (480 aa, - strand): halogenase. predicted role: biosynthetic, additional; domains Pyr_redox_2, Trp_halogenase
- ATL73050.1 (123 aa, - strand): ketosteroid isomerase-like protein. predicted role: biosynthetic, additional; domains PF07366
- ATL73051.1 (888 aa, - strand): LuxR family transcriptional regulator. predicted role: regulatory
- ATL73052.1 (913 aa, - strand): LuxR family transcriptional regulator. predicted role: regulatory
- ATL73053.1 (199 aa, - strand): TetR family transcriptional regulator. predicted role: regulatory
- ATL73054.1 (71 aa, + strand): MbtH-like protein. predicted role: biosynthetic, additional
- ATL73055.1 (744 aa, + strand): TotD2. predicted role: biosynthetic, additional; domains PALP, ATP-grasp_3
- ATL73056.1 (799 aa, - strand): LuxR family transcriptional regulator. predicted role: regulatory
- ATL73057.1 (398 aa, - strand): macrolide glycosyltransferase. predicted role: biosynthetic, additional; domains MGT
- ATL73058.1 (241 aa, + strand): hypothetical protein
- ATL73059.1 (204 aa, + strand): TetR family transcriptional regulator. predicted role: regulatory
- ATL73060.1 (497 aa, - strand): efflux permease. predicted role: transport
- ATL73061.1 (392 aa, + strand): hypothetical protein. predicted role: biosynthetic, additional; domains p450

Assembly line
Modules named Unk have no recorded position, so they may be out of order or listed twice.
Module Unk01 on ATL73036.1 (NRPS type1): adenylation selecting threonine [Structure-based inference; Sequence-based prediction]
Module Unk02 on ATL73036.1 (NRPS type1): adenylation selecting alanine [Structure-based inference; Sequence-based prediction]
Module Unk03 on ATL73036.1 (NRPS type1): adenylation selecting 2,4-diaminobutyric acid [Structure-based inference; Sequence-based prediction]
Module Unk04 on ATL73036.1 (NRPS type1): adenylation selecting 2-chloro-3,5-dihydroxy-4-methylphenylglycine, 3,5-dihydroxyphenylglycine [Structure-based inference; Sequence-based prediction]
Module Unk05 on ATL73036.1 (NRPS type1): adenylation selecting isoleucine [Structure-based inference; Sequence-based prediction]
Module Unk06 on ATL73045.1 (NRPS type1): adenylation selecting glycine [Structure-based inference; Sequence-based prediction]

References: PMID 29019409